Inosine-5'-monophosphate dehydrogenase 2 (gene IMPDH2, UniProt P12268, HMDBP00881, locus 3p21.2); also called IMP dehydrogenase 2, IMPD 2, IMPDH 2, IMPDH-II

Organism: Homo sapiens
EC: 1.1.1.205
General function: Involved in catalytic activity
Specific function: Catalyzes the conversion of inosine 5'-phosphate (IMP) to xanthosine 5'-phosphate (XMP), the first committed and rate-limiting step in the de novo synthesis of guanine nucleotides, and therefore plays an important role in the regulation of cell growth. Could also have a single-stranded nucleic acid-binding activity and could play a role in RNA and/or DNA metabolism. It may also have a role in the development of malignancy and the growth progression of some tumors.
Domains: IMPDH (PF00478), CBS (PF00571)

Reactions:
reaction R01130 (experimental data)
reaction R08240 (experimental data)

Associated metabolites:
NAD; NADH; Potassium; Inosinic acid; Xanthylic acid; Water; Mycophenolate mofetil (PMID 15621150, 17463174, 11752352); Mycophenolic acid (PMID 15621150, 17496727, 15614187, 16647299, 16629948, 10592235, 11752352); Hydrogen Ion; 6-Thioinosine-5'-monophosphate; 6-Thioxanthine 5'-monophosphate

Pathways:
Drug metabolism - other enzymes (map00983); Mycophenolic Acid Metabolism Pathway (SMP00652); Purine metabolism (map00230); XMP biosynthesis via de novo pathway

Gene Ontology:
Biological process: purine nucleobase metabolic process; purine ribonucleoside monophosphate biosynthetic process; GMP biosynthetic process; lymphocyte proliferation
Cellular component: cytosol; peroxisomal membrane; nucleus
Function: imp dehydrogenase activity; catalytic activity; oxidoreductase activity; oxidoreductase activity, acting on ch-oh group of donors; oxidoreductase activity, acting on the ch-oh group of donors, nad or nadp as acceptor
Molecular function: IMP dehydrogenase activity; nucleotide binding; metal ion binding; RNA binding; DNA binding
Process: metabolic process; oxidation reduction

References:
PMID 15489334, PMID 15592455, PMID 19608861, PMID 18669648, PMID 19690332, PMID 19413330, PMID 19007248, PMID 2902093, PMID 1969416, PMID 7999076, PMID 7896827, PMID 8098009, PMID 7763314, PMID 10097070